PELI3: pathway-derived functional interactions
Reactome functional interaction network. Organism: Homo sapiens.

- PELI3 is functionally linked, without direction, to [same complex, shared input] IRAK1, IRAK4.